Curated chemical-gene interactions, Comparative Toxicogenomics Database
Organism: Macaca fascicularis

Effects on cell and tissue processes:
- [Moxifloxacin inhibits the reaction [[Sodium Lactate co-treated with Pyruvates] results in increased gluconeogenesis]] which results in increased abundance of the compound, in Hepatocytes, Cells, Cultured (PMID 32004540)

Compound: Cytidine Monophosphate (MeSH D003568)
